Target: RIPOR1
Organism: Homo sapiens
Identifier: Q6ZS17
Protein name: Rho family-interacting cell polarization regulator 1

Regulation collected from pathway and interaction resources:
1. Signalling regulators without a cited paper, each acts on RIPOR1: MAPK1 [iPTMnet]
2. FOXP3 (Forkhead box protein P3) regulates transcription of RIPOR1 [HTRIdb; PMID 20554955]

Intercellular roles and location: intracellular